# CHP2
Organism: Homo sapiens

Complexes listed under this subunit:
1. Sodium/proton exchanger complex, NHE3-CHP2 variant: CHP2 x2, SLC9A3 x2 [ComplexPortal; PMID 35613257, 14755292]
2. Sodium/proton exchanger complex, NHE2-CHP2 variant: CHP2 x2, SLC9A2 x2 [ComplexPortal; PMID 34108458, 14755292, 17050540]